Organisms with evidence: Lotus japonicus, Glycyrrhiza echinata
Source: MetaCyc

Reaction steps:
1. isoliquiritigenin => (2S)-liquiritigenin (EC 5.5.1.6)
   enzyme: chalcone isomerase, gene not recorded; inhibited by coumestrol (competitive), 2',4'-dimethoxy 4-hydroxy chalcone (competitive), kievitone (competitive), quercetin (competitive), kaempferol (competitive), (2S)-naringenin (competitive)
   enzyme: chalcone isomerase, gene not recorded
   enzyme: chalcone isomerase (CHI-3), gene not recorded
   enzyme: chalcone isomerase (CHI-1), gene not recorded
   enzyme: chalcone isomerase, gene not recorded; inhibited by p-hydroxymercuribenzoate
   enzyme: chalcone isomerase (CHI-2), gene not recorded
   enzyme: chalcone isomerase [Lotus japonicus], encoded by LjCHI1, LjCHI2, LjCHI3
2. (2S)-liquiritigenin + a reduced [NADPH-hemoprotein reductase] + oxygen => 2-hydroxyliquiritigenin + an oxidized [NADPH-hemoprotein reductase] + H2O (EC 1.14.14.162)
   enzyme: licodione synthase [Glycyrrhiza echinata], encoded by CYP93C2
3. 2-hydroxyliquiritigenin <=> licodione + H+ (spontaneous)
4. S-adenosyl-L-methionine + licodione => H+ + 2'-O-methyllicodione + S-adenosyl-L-homocysteine (EC 2.1.1.65)
   enzyme: licodione 2'-O-methyltransferase, gene not recorded
5. 2'-O-methyllicodione => echinatin
   no enzyme is linked to this step in the database

Genes (4): LjCHI1, LjCHI2, LjCHI3, CYP93C2

This is the pathway echinatin biosynthesis

Identifier: PWY-6325
Pathway class: Flavonoid Biosynthesis
Expected taxonomic range: Fabaceae
Expected taxonomic range: Fabaceae
